Text mining of the figure suggests these Homo sapiens genes: IL6, BRD4, NOTCH1
Text mining of the figure suggests these Mus musculus genes: Il6, Brd4, Notch1

Caption: Breast cancer microenvironment is composed of diverse cell types including notably adipocytes, fibroblasts or immune cells, secreting numerous chemoattractant factors such as growth factors, chemokines or cytokines, including IL-6, that sustain cell migration or invasion. We identified BRD4 as a regulator of Jagged1, a Notch1 ligand, which regulates Notch1 signaling activity in breast cancer cells to modulate their migration and invasion. The pro-inflammatory cytokine IL-6 enriches BRD4 at the Jagged 1 promoter to stimulate its expression and promote breast cancer cell migration and invasion through Notch1 signaling. A combined elevated expression of BRD4 and Jagged1 in breast cancer associates in vivo with the presence of distant metastases.
Paper: BRD4 regulates breast cancer dissemination through Jagged1/Notch1 signaling. Guillaume Andrieu, et al. Cancer Res. ;76(22):6555-6567. PMC5290198, F7
Pathway figure: BRD4 regulates breast cancer dissemination through Jagged1/Notch1 signaling
